# SREBP-SCAP transcription regulator complex, SREBF2 variant
Organism: Homo sapiens
Complex Portal accession: CPX-25721

When the cell is enriched with cholesterol. SCAP binds and stabilizes full-length SREBF1/2 and is anchored in the endoplasmic reticulum (ER) by formation of the SREBP-SCAP-INSIG complex (CPX-25747/CPX-25748). Under conditions of low sterols, the SREBP-SCAP complex is translocated by COPII (CPX-2360)-coated vesicles from the ER to the Golgi where SREBF1/2 is proteolytically cleaved and freed from the membrane to activate the transcription of genes involved in cholesterol biosynthesis.

Properties: SCAP consists of eight transmembrane helices connected by four small hydrophilic loops and three large loops. Two of the large loops (Loops 1 and 7) are in the ER lumen, and the other large loop (Loop 6) faces the cytosol where it binds COPII proteins to initiate transport of the complex to the Golgi. Cholesterol binding to Loop 1 alters the configuration of Loop 6, preventing COPII binding and the exit of SCAP from the ER.

Gene Ontology: SREBP-SCAP complex (GO:0032936); regulation of transcription by RNA polymerase II (GO:0006357); cholesterol metabolic process (GO:0008203); Golgi apparatus (GO:0005794)

Components:
SCAP (Sterol regulatory element-binding protein cleavage-activating protein, UniProt Q12770)
SREBF2 (Sterol regulatory element-binding protein 2, UniProt Q12772)

Reactome: R-HSA-2317520
Evidence: biological system reconstruction evidence based on inference from background scientific knowledge used in manual assertion (ECO:0005547)
References: PMID 32432943, PMID 28841344